Caption: Revised PIM and LAM biosynthetic pathway in M. tuberculosis.
Paper: Characterization of the Corynebacterium glutamicum ΔpimB′ ΔmgtA Double Deletion Mutant and the Role of Mycobacterium tuberculosis Orthologues Rv2188c and Rv0557 in Glycolipid Biosynthesis . Arun K. Mishra, et al. J Bacteriol. 2009 Jul;191(13):4465-4472. PMC2698491, F7
Pathway figure: Revised PIM and LAM biosynthetic pathway in M
